DAL81 regulates expression of arginine metabolism in C. parapsilosis
Dal81 Regulates Expression of Arginine Metabolism Genes in Candida parapsilosis. Siobhan A. Turner, et al. mSphere. 2018 Mar-Apr;3(2):e00028-18. PMC5853489, F3

DAL81 regulates expression of arginine metabolism in C. parapsilosis. The diagram shows a schematic representation of the arginine biosynthetic pathway in yeast. Expression of the genes highlighted in blue was increased in a dal81 deletion strain of C. parapsilosis growing in YPD. Expression of genes shown in red was decreased. The gene shown in black (ARG2) had no detectable change in expression. The log2FC data are indicated in parentheses. (Full data are available in .) CoA, coenzyme A.

Candidate Homo sapiens genes, from OCR of the figure and alias matching: ARG2, CPA2, CPA1, ARG1
